URA8 (SGD:S000003864)
Organism: Saccharomyces cerevisiae S288C
Type: Gene Ontology causal activity model

Annotated activities:
- URA8 has CTP synthase activity [direct assay: PMID 7559626]
- URA8 acts in CTP biosynthetic process [direct assay: PMID 7559626]
Other statements:
- URA8 (located in cytoophidium) [direct assay: PMID 20713603]
- URA8 (located in fungal-type vacuole) [high throughput direct assay: PMID 26928762]